Cardiac looping enabled by tbx5a Drer
Organism: Danio rerio
Type: Gene Ontology causal activity model

Activities:
1. activity of tbx5a [mutant phenotype: PMID 34372968]
   is causally upstream of or within cardiac chamber morphogenesis [mutant phenotype: PMID 34372968]

Gene products: tbx5a